SPIKE map: TLR Signaling (part 2 of 2)

Organism: Homo sapiens

Toll-like receptors (TLRs) are important sensors of foreign microbial components as well as products of damaged or inflamed self tissues. Upon sensing these molecules, TLRs initiate a series of downstream signaling events that drive cellular responses including the production of cytokines, chemokines, and other inflammatory mediators. This outcome results from the intracellular assembly of protein complexes that drive phosphorylation and other signaling cascades ultimately leading to chromatin remodeling and transcription factor activation. In addition to driving inflammatory responses, TLRs also regulate cell proliferation and survival which serves to expand useful immune cells and integrate inflammatory responses and tissue repair processes. In this context, central TLR signaling molecules, such as the mitogen-activated protein kinases (MAPK) and phosphoinositide 3-kinase (PI3K), play key roles. In addition, four major groups of transcription factors which are targets of TLR activation also control cell fate (IRF3 CREB, AP-1, and NFkB.

106. Regulation_of_MAPK6_on_RPS6KA1_using_Phosphorylation (phosphorylation): NonActive_RPS6KA1 => Active_RPS6KA1
   catalyst: Active_MAPK6
107. Regulation_of_MAPK7_on_RPS6KA1_using_Phosphorylation (phosphorylation): NonActive_RPS6KA1 => Active_RPS6KA1
   catalyst: Active_MAPK7
108. Regulation_of_IRAK2_on_TRAF6_using_Phosphorylation (phosphorylation): NonActive_TRAF6 => Active_TRAF6
   catalyst: Active_IRAK2
109. Regulation_of_IRAK1_on_TRAF6_using_Phosphorylation (phosphorylation): NonActive_TRAF6 => Active_TRAF6
   catalyst: Active_IRAK1
110. Regulation_of_IRAK3_on_TRAF6_using_Phosphorylation (phosphorylation): NonActive_TRAF6 => Active_TRAF6
   catalyst: Active_IRAK3
111. Regulation_of_IRAK4_on_TRAF6_using_Phosphorylation (phosphorylation): NonActive_TRAF6 => Active_TRAF6
   catalyst: Active_IRAK4
112. Regulation_of_TYK2_on_STAT1-STAT2_using_Phosphorylation (phosphorylation): NonActive_STAT1-STAT2 heterodimer => Active_STAT1-STAT2 heterodimer
   catalyst: Active_TYK2
113. Regulation_of_JAK1_on_STAT1-STAT2_using_Phosphorylation (phosphorylation): NonActive_STAT1-STAT2 heterodimer => Active_STAT1-STAT2 heterodimer
   catalyst: Active_JAK1
114. Regulation_of_JAK2_on_STAT1-STAT2_using_Phosphorylation (phosphorylation): NonActive_STAT1-STAT2 heterodimer => Active_STAT1-STAT2 heterodimer
   catalyst: Active_JAK2
115. Regulation_of_JAK3_on_STAT1-STAT2_using_Phosphorylation (phosphorylation): NonActive_STAT1-STAT2 heterodimer => Active_STAT1-STAT2 heterodimer
   catalyst: Active_JAK3
116. Regulation_of_IFNA4_on_IFNR - Type I_using_Physical Interaction (conformational transition): NonActive_Type I IFN Receptor => Active_Type I IFN Receptor
   catalyst: Active_IFNA4
117. Regulation_of_IFNA6_on_IFNR - Type I_using_Physical Interaction (conformational transition): NonActive_Type I IFN Receptor => Active_Type I IFN Receptor
   catalyst: Active_IFNA6
118. Regulation_of_IFNA2_on_IFNR - Type I_using_Physical Interaction (conformational transition): NonActive_Type I IFN Receptor => Active_Type I IFN Receptor
   catalyst: Active_IFNA2
119. Regulation_of_IFNA14_on_IFNR - Type I_using_Physical Interaction (conformational transition): NonActive_Type I IFN Receptor => Active_Type I IFN Receptor
   catalyst: Active_IFNA14
120. Regulation_of_IFNA5_on_IFNR - Type I_using_Physical Interaction (conformational transition): NonActive_Type I IFN Receptor => Active_Type I IFN Receptor
   catalyst: Active_IFNA5
121. Regulation_of_IFNA1_on_IFNR - Type I_using_Physical Interaction (conformational transition): NonActive_Type I IFN Receptor => Active_Type I IFN Receptor
   catalyst: Active_IFNA1
122. Regulation_of_NFKBIA_on_NFkB_using_Physical Interaction (conformational transition): NonActive_Nuclear factor kappa-B => Active_Nuclear factor kappa-B
   inhibitor: Active_NFKBIA
123. Regulation_of_NFKBIB_on_NFkB_using_Physical Interaction (conformational transition): NonActive_Nuclear factor kappa-B => Active_Nuclear factor kappa-B
   inhibitor: Active_NFKBIB
124. Regulation_of_NFKBIE_on_NFkB_using_Physical Interaction (conformational transition): NonActive_Nuclear factor kappa-B => Active_Nuclear factor kappa-B
   inhibitor: Active_NFKBIE
125. Regulation_of_MAP2K2_on_MAPK1_using_Phosphorylation (phosphorylation): NonActive_MAPK1 => Active_MAPK1
   catalyst: Active_MAP2K2
126. Regulation_of_MAP2K2_on_MAPK3_using_Phosphorylation (phosphorylation): NonActive_MAPK3 => Active_MAPK3
   catalyst: Active_MAP2K2
127. Regulation_of_MAP2K2_on_MAPK4_using_Phosphorylation (phosphorylation): NonActive_MAPK4 => Active_MAPK4
   catalyst: Active_MAP2K2
128. Regulation_of_MAP2K2_on_MAPK6_using_Phosphorylation (phosphorylation): NonActive_MAPK6 => Active_MAPK6
   catalyst: Active_MAP2K2
129. Regulation_of_MAP2K2_on_MAPK7_using_Phosphorylation (phosphorylation): NonActive_MAPK7 => Active_MAPK7
   catalyst: Active_MAP2K2
130. Regulation_of_MAPK8_on_ATF2_using_Phosphorylation (phosphorylation): NonActive_ATF2 => Active_ATF2
   catalyst: Active_MAPK8
131. Regulation_of_MAPK9_on_ATF2_using_Phosphorylation (phosphorylation): NonActive_ATF2 => Active_ATF2
   catalyst: Active_MAPK9
132. Regulation_of_MAPK10_on_ATF2_using_Phosphorylation (phosphorylation): NonActive_ATF2 => Active_ATF2
   catalyst: Active_MAPK10
133. Regulation_of_MAPK8_on_ELK1_using_Phosphorylation (phosphorylation): NonActive_ELK1 => Active_ELK1
   catalyst: Active_MAPK8
134. Regulation_of_MAPK9_on_ELK1_using_Phosphorylation (phosphorylation): NonActive_ELK1 => Active_ELK1
   catalyst: Active_MAPK9
135. Regulation_of_MAPK10_on_ELK1_using_Phosphorylation (phosphorylation): NonActive_ELK1 => Active_ELK1
   catalyst: Active_MAPK10
136. Regulation_of_TRAF6_on_TAB1_using_Ubiquitination (ubiquitination): NonActive_TAB1 => Active_TAB1
   catalyst: Active_TRAF6
137. Regulation_of_TRAF6_on_TAB2_using_Ubiquitination (ubiquitination): NonActive_TAB2 => Active_TAB2
   catalyst: Active_TRAF6
138. Regulation_of_TRAF6_on_TAB3_using_Ubiquitination (ubiquitination): NonActive_TAB3 => Active_TAB3
   catalyst: Active_TRAF6
139. Regulation_of_MAPK8_on_TP53_using_Phosphorylation (phosphorylation): NonActive_TP53 => Active_TP53
   catalyst: Active_MAPK8
140. Regulation_of_MAPK9_on_TP53_using_Phosphorylation (phosphorylation): NonActive_TP53 => Active_TP53
   catalyst: Active_MAPK9
141. Regulation_of_MAPK10_on_TP53_using_Phosphorylation (phosphorylation): NonActive_TP53 => Active_TP53
   catalyst: Active_MAPK10
142. Regulation_of_MAPK8_on_JUN_using_Phosphorylation (phosphorylation): NonActive_JUN => Active_JUN
   catalyst: Active_MAPK8
143. Regulation_of_MAPK9_on_JUN_using_Phosphorylation (phosphorylation): NonActive_JUN => Active_JUN
   catalyst: Active_MAPK9
144. Regulation_of_MAPK10_on_JUN_using_Phosphorylation (phosphorylation): NonActive_JUN => Active_JUN
   catalyst: Active_MAPK10
145. Regulation_of_MAP2K4_on_MAPK8_using_Phosphorylation (phosphorylation): NonActive_MAPK8 => Active_MAPK8
   catalyst: Active_MAP2K4
146. Regulation_of_MAP2K4_on_MAPK9_using_Phosphorylation (phosphorylation): NonActive_MAPK9 => Active_MAPK9
   catalyst: Active_MAP2K4
147. Regulation_of_MAP2K4_on_MAPK10_using_Phosphorylation (phosphorylation): NonActive_MAPK10 => Active_MAPK10
   catalyst: Active_MAP2K4
148. Regulation_of_MAP2K1_on_MAPK1_using_Phosphorylation (phosphorylation): NonActive_MAPK1 => Active_MAPK1
   catalyst: Active_MAP2K1
149. Regulation_of_MAP2K1_on_MAPK3_using_Phosphorylation (phosphorylation): NonActive_MAPK3 => Active_MAPK3
   catalyst: Active_MAP2K1
150. Regulation_of_MAP2K1_on_MAPK4_using_Phosphorylation (phosphorylation): NonActive_MAPK4 => Active_MAPK4
   catalyst: Active_MAP2K1
151. Regulation_of_MAP2K1_on_MAPK6_using_Phosphorylation (phosphorylation): NonActive_MAPK6 => Active_MAPK6
   catalyst: Active_MAP2K1
152. Regulation_of_MAP2K1_on_MAPK7_using_Phosphorylation (phosphorylation): NonActive_MAPK7 => Active_MAPK7
   catalyst: Active_MAP2K1
153. Regulation_of_TAB1_on_MAP3K7_using_Physical Interaction (conformational transition): NonActive_MAP3K7 => Active_MAP3K7
   catalyst: Active_TAB1
154. Regulation_of_TAB2_on_MAP3K7_using_Physical Interaction (conformational transition): NonActive_MAP3K7 => Active_MAP3K7
   catalyst: Active_TAB2
155. Regulation_of_TAB3_on_MAP3K7_using_Physical Interaction (conformational transition): NonActive_MAP3K7 => Active_MAP3K7
   catalyst: Active_TAB3
156. Regulation_of_MAPK11_on_ATF2_using_Phosphorylation (phosphorylation): NonActive_ATF2 => Active_ATF2
   catalyst: Active_MAPK11
157. Regulation_of_MAPK12_on_ATF2_using_Phosphorylation (phosphorylation): NonActive_ATF2 => Active_ATF2
   catalyst: Active_MAPK12
158. Regulation_of_MAPK13_on_ATF2_using_Phosphorylation (phosphorylation): NonActive_ATF2 => Active_ATF2
   catalyst: Active_MAPK13
159. Regulation_of_MAPK14_on_ATF2_using_Phosphorylation (phosphorylation): NonActive_ATF2 => Active_ATF2
   catalyst: Active_MAPK14
160. Regulation_of_MYD88_on_IRAK2_using_Physical Interaction (conformational transition): NonActive_IRAK2 => Active_IRAK2
   catalyst: Active_MYD88
161. Regulation_of_MYD88_on_IRAK1_using_Physical Interaction (conformational transition): NonActive_IRAK1 => Active_IRAK1
   catalyst: Active_MYD88
162. Regulation_of_MYD88_on_IRAK3_using_Physical Interaction (conformational transition): NonActive_IRAK3 => Active_IRAK3
   catalyst: Active_MYD88
163. Regulation_of_MAP3K9_on_MAP2K3_using_Phosphorylation (phosphorylation): NonActive_MAP2K3 => Active_MAP2K3
   catalyst: Active_MAP3K9
164. Regulation_of_MAP3K9_on_MAP2K6_using_Phosphorylation (phosphorylation): NonActive_MAP2K6 => Active_MAP2K6
   catalyst: Active_MAP3K9
165. Regulation_of_MAP3K12_on_MAP2K3_using_Phosphorylation (phosphorylation): NonActive_MAP2K3 => Active_MAP2K3
   catalyst: Active_MAP3K12
166. Regulation_of_MAP3K12_on_MAP2K6_using_Phosphorylation (phosphorylation): NonActive_MAP2K6 => Active_MAP2K6
   catalyst: Active_MAP3K12
167. Regulation_of_MAP3K10_on_MAP2K3_using_Phosphorylation (phosphorylation): NonActive_MAP2K3 => Active_MAP2K3
   catalyst: Active_MAP3K10
168. Regulation_of_MAP3K10_on_MAP2K6_using_Phosphorylation (phosphorylation): NonActive_MAP2K6 => Active_MAP2K6
   catalyst: Active_MAP3K10
169. Regulation_of_MAP3K11_on_MAP2K3_using_Phosphorylation (phosphorylation): NonActive_MAP2K3 => Active_MAP2K3
   catalyst: Active_MAP3K11
170. Regulation_of_MAP3K11_on_MAP2K6_using_Phosphorylation (phosphorylation): NonActive_MAP2K6 => Active_MAP2K6
   catalyst: Active_MAP3K11
171. Regulation_of_SOCS3_on_TYK2_using_Physical Interaction (conformational transition): NonActive_TYK2 => Active_TYK2
   inhibitor: Active_SOCS3
172. Regulation_of_SOCS3_on_JAK1_using_Physical Interaction (conformational transition): NonActive_JAK1 => Active_JAK1
   inhibitor: Active_SOCS3
173. Regulation_of_SOCS3_on_JAK2_using_Physical Interaction (conformational transition): NonActive_JAK2 => Active_JAK2
   inhibitor: Active_SOCS3
174. Regulation_of_SOCS3_on_JAK3_using_Physical Interaction (conformational transition): NonActive_JAK3 => Active_JAK3
   inhibitor: Active_SOCS3
175. Regulation_of_SOCS2_on_TYK2_using_Physical Interaction (conformational transition): NonActive_TYK2 => Active_TYK2
   inhibitor: Active_SOCS2
176. Regulation_of_SOCS2_on_JAK1_using_Physical Interaction (conformational transition): NonActive_JAK1 => Active_JAK1
   inhibitor: Active_SOCS2
177. Regulation_of_SOCS2_on_JAK2_using_Physical Interaction (conformational transition): NonActive_JAK2 => Active_JAK2
   inhibitor: Active_SOCS2
178. Regulation_of_SOCS2_on_JAK3_using_Physical Interaction (conformational transition): NonActive_JAK3 => Active_JAK3
   inhibitor: Active_SOCS2
179. Regulation_of_SOCS1_on_TYK2_using_Physical Interaction (conformational transition): NonActive_TYK2 => Active_TYK2
   inhibitor: Active_SOCS1
180. Regulation_of_SOCS1_on_JAK1_using_Physical Interaction (conformational transition): NonActive_JAK1 => Active_JAK1
   inhibitor: Active_SOCS1
181. Regulation_of_SOCS1_on_JAK2_using_Physical Interaction (conformational transition): NonActive_JAK2 => Active_JAK2
   inhibitor: Active_SOCS1
182. Regulation_of_SOCS1_on_JAK3_using_Physical Interaction (conformational transition): NonActive_JAK3 => Active_JAK3
   inhibitor: Active_SOCS1
183. Regulation_of_CISH_on_TYK2_using_Physical Interaction (conformational transition): NonActive_TYK2 => Active_TYK2
   inhibitor: Active_CISH
184. Regulation_of_CISH_on_JAK1_using_Physical Interaction (conformational transition): NonActive_JAK1 => Active_JAK1
   inhibitor: Active_CISH
185. Regulation_of_CISH_on_JAK2_using_Physical Interaction (conformational transition): NonActive_JAK2 => Active_JAK2
   inhibitor: Active_CISH
186. Regulation_of_CISH_on_JAK3_using_Physical Interaction (conformational transition): NonActive_JAK3 => Active_JAK3
   inhibitor: Active_CISH
187. Regulation_of_SOCS5_on_TYK2_using_Physical Interaction (conformational transition): NonActive_TYK2 => Active_TYK2
   inhibitor: Active_SOCS5
188. Regulation_of_SOCS5_on_JAK1_using_Physical Interaction (conformational transition): NonActive_JAK1 => Active_JAK1
   inhibitor: Active_SOCS5
189. Regulation_of_SOCS5_on_JAK2_using_Physical Interaction (conformational transition): NonActive_JAK2 => Active_JAK2
   inhibitor: Active_SOCS5
190. Regulation_of_SOCS5_on_JAK3_using_Physical Interaction (conformational transition): NonActive_JAK3 => Active_JAK3
   inhibitor: Active_SOCS5
191. Regulation_of_SOCS7_on_TYK2_using_Physical Interaction (conformational transition): NonActive_TYK2 => Active_TYK2
   inhibitor: Active_SOCS7
192. Regulation_of_SOCS7_on_JAK1_using_Physical Interaction (conformational transition): NonActive_JAK1 => Active_JAK1
   inhibitor: Active_SOCS7
193. Regulation_of_SOCS7_on_JAK2_using_Physical Interaction (conformational transition): NonActive_JAK2 => Active_JAK2
   inhibitor: Active_SOCS7
194. Regulation_of_SOCS7_on_JAK3_using_Physical Interaction (conformational transition): NonActive_JAK3 => Active_JAK3
   inhibitor: Active_SOCS7
195. Regulation_of_SOCS6_on_TYK2_using_Physical Interaction (conformational transition): NonActive_TYK2 => Active_TYK2
   inhibitor: Active_SOCS6
196. Regulation_of_SOCS6_on_JAK1_using_Physical Interaction (conformational transition): NonActive_JAK1 => Active_JAK1
   inhibitor: Active_SOCS6
197. Regulation_of_SOCS6_on_JAK2_using_Physical Interaction (conformational transition): NonActive_JAK2 => Active_JAK2
   inhibitor: Active_SOCS6
198. Regulation_of_SOCS6_on_JAK3_using_Physical Interaction (conformational transition): NonActive_JAK3 => Active_JAK3
   inhibitor: Active_SOCS6
199. Regulation_of_SOCS4_on_TYK2_using_Physical Interaction (conformational transition): NonActive_TYK2 => Active_TYK2
   inhibitor: Active_SOCS4
200. Regulation_of_SOCS4_on_JAK1_using_Physical Interaction (conformational transition): NonActive_JAK1 => Active_JAK1
   inhibitor: Active_SOCS4
201. Regulation_of_SOCS4_on_JAK2_using_Physical Interaction (conformational transition): NonActive_JAK2 => Active_JAK2
   inhibitor: Active_SOCS4
202. Regulation_of_SOCS4_on_JAK3_using_Physical Interaction (conformational transition): NonActive_JAK3 => Active_JAK3
   inhibitor: Active_SOCS4
203. Regulation_of_PAK7_on_MAP2K3_using_Phosphorylation (phosphorylation): NonActive_MAP2K3 => Active_MAP2K3
   catalyst: Active_PAK7
204. Regulation_of_PAK7_on_MAP2K6_using_Phosphorylation (phosphorylation): NonActive_MAP2K6 => Active_MAP2K6
   catalyst: Active_PAK7
205. Regulation_of_PAK4_on_MAP2K3_using_Phosphorylation (phosphorylation): NonActive_MAP2K3 => Active_MAP2K3
   catalyst: Active_PAK4
206. Regulation_of_PAK4_on_MAP2K6_using_Phosphorylation (phosphorylation): NonActive_MAP2K6 => Active_MAP2K6
   catalyst: Active_PAK4
207. Regulation_of_PAK1_on_MAP2K3_using_Phosphorylation (phosphorylation): NonActive_MAP2K3 => Active_MAP2K3
   catalyst: Active_PAK1
208. Regulation_of_PAK1_on_MAP2K6_using_Phosphorylation (phosphorylation): NonActive_MAP2K6 => Active_MAP2K6
   catalyst: Active_PAK1
209. Regulation_of_PAK2_on_MAP2K3_using_Phosphorylation (phosphorylation): NonActive_MAP2K3 => Active_MAP2K3
   catalyst: Active_PAK2
210. Regulation_of_PAK2_on_MAP2K6_using_Phosphorylation (phosphorylation): NonActive_MAP2K6 => Active_MAP2K6
   catalyst: Active_PAK2
211. Regulation_of_PAK6_on_MAP2K3_using_Phosphorylation (phosphorylation): NonActive_MAP2K3 => Active_MAP2K3
   catalyst: Active_PAK6
212. Regulation_of_PAK6_on_MAP2K6_using_Phosphorylation (phosphorylation): NonActive_MAP2K6 => Active_MAP2K6
   catalyst: Active_PAK6
213. Regulation_of_PAK3_on_MAP2K3_using_Phosphorylation (phosphorylation): NonActive_MAP2K3 => Active_MAP2K3
   catalyst: Active_PAK3
214. Regulation_of_PAK3_on_MAP2K6_using_Phosphorylation (phosphorylation): NonActive_MAP2K6 => Active_MAP2K6
   catalyst: Active_PAK3
215. Regulation_of_ISGF3_on_IFIT2_using_Transcription Regulation (transcription): mRNA_IFIT2 => Active_IFIT2
   catalyst: Active_IFN-Stimulated gene factor 3
216. Regulation_of_ISGF3_on_IFIT1_using_Transcription Regulation (transcription): mRNA_IFIT1 => Active_IFIT1
   catalyst: Active_IFN-Stimulated gene factor 3
217. Regulation_of_AP-1_I_on_CSF2_using_Transcription Regulation (transcription): mRNA_CSF2 => Active_CSF2
   catalyst: Active_AP-1 JUN:FOS
218. Regulation_of_ISGF3_on_CFB_using_Transcription Regulation (transcription): mRNA_CFB => Active_CFB
   catalyst: Active_IFN-Stimulated gene factor 3
219. Regulation_of_ISGF3_on_ADAR_using_Transcription Regulation (transcription): mRNA_ADAR => Active_ADAR
   catalyst: Active_IFN-Stimulated gene factor 3
220. Regulation_of_ISGF3_on_EIF2AK2_using_Transcription Regulation (transcription): mRNA_EIF2AK2 => Active_EIF2AK2
   catalyst: Active_IFN-Stimulated gene factor 3
221. Regulation_of_ISGF3_on_MX2_using_Transcription Regulation (transcription): mRNA_MX2 => Active_MX2
   catalyst: Active_IFN-Stimulated gene factor 3
222. Regulation_of_IRF1_on_ISG20_using_Transcription Regulation (transcription): mRNA_ISG20 => Active_ISG20
   catalyst: Active_IRF1
223. Regulation_of_ATF2_on_ATF3_using_Transcription Regulation (transcription): mRNA_ATF3 => Active_ATF3
   catalyst: Active_ATF2
224. Regulation_of_ISGF3_on_RSAD2_using_Transcription Regulation (transcription): mRNA_RSAD2 => Active_RSAD2
   catalyst: Active_IFN-Stimulated gene factor 3
225. Regulation_of_NFkB_on_SOCS1_using_Transcription Regulation (transcription): mRNA_SOCS1 => Active_SOCS1
   catalyst: Active_Nuclear factor kappa-B
226. Regulation_of_STAT1_on_SOCS1_using_Transcription Regulation (transcription): mRNA_SOCS1 => Active_SOCS1
   catalyst: Active_STAT1
227. Regulation_of_ISGF3_on_IDO1_using_Transcription Regulation (transcription): mRNA_IDO1 => Active_IDO1
   catalyst: Active_IFN-Stimulated gene factor 3
228. Regulation_of_ISGF3_on_NOS2_using_Transcription Regulation (transcription): mRNA_NOS2 => Active_NOS2
   catalyst: Active_IFN-Stimulated gene factor 3
229. Regulation_of_IRF1_on_NOS2_using_Transcription Regulation (transcription): mRNA_NOS2 => Active_NOS2
   catalyst: Active_IRF1
230. Regulation_of_NFkB_on_BIRC3_using_Transcription Regulation (transcription): mRNA_BIRC3 => Active_BIRC3
   catalyst: Active_Nuclear factor kappa-B
231. Regulation_of_NFkB_on_TLR2_using_Transcription Regulation (transcription): mRNA_TLR2 => Active_TLR2
   catalyst: Active_Nuclear factor kappa-B
232. Regulation_of_NFkB_on_ICAM1_using_Transcription Regulation (transcription): mRNA_ICAM1 => Active_ICAM1
   catalyst: Active_Nuclear factor kappa-B
233. Regulation_of_NFkB_on_NFKB1_using_Transcription Regulation (transcription): mRNA_NFKB1 => NonActive_NFKB1
   catalyst: Active_Nuclear factor kappa-B
234. Regulation_of_NFkB_on_NFKB2_using_Transcription Regulation (transcription): mRNA_NFKB2 => Active_NFKB2
   catalyst: Active_Nuclear factor kappa-B
235. Regulation_of_NFkB_on_CSF2_using_Transcription Regulation (transcription): mRNA_CSF2 => Active_CSF2
   catalyst: Active_Nuclear factor kappa-B
236. Regulation_of_IRF3_on_CXCL10_using_Transcription Regulation (transcription): mRNA_CXCL10 => Active_CXCL10
   catalyst: Active_IRF3
237. Regulation_of_ISGF3_on_IRGM_using_Transcription Regulation (transcription): mRNA_IRGM => Active_IRGM
   catalyst: Active_IFN-Stimulated gene factor 3
238. Regulation_of_IRF3_on_IFNB1_using_Transcription Regulation (transcription): mRNA_IFNB1 => Active_IFNB1
   catalyst: Active_IRF3
239. Regulation_of_IRF7_on_IFNB1_using_Transcription Regulation (transcription): mRNA_IFNB1 => Active_IFNB1
   catalyst: Active_IRF7
240. Regulation_of_AP-1_II_on_IFNB1_using_Transcription Regulation (transcription): mRNA_IFNB1 => Active_IFNB1
   catalyst: Active_AP-1 Subtype II: cJun:ATF2
241. Regulation_of_NFkB_on_IL15_using_Transcription Regulation (transcription): mRNA_IL15 => Active_IL15
   catalyst: Active_Nuclear factor kappa-B
242. Regulation_of_NFkB_on_BCL2_using_Transcription Regulation (transcription): mRNA_BCL2 => Active_BCL2
   catalyst: Active_Nuclear factor kappa-B
243. Regulation_of_NFkB_on_TNF_using_Transcription Regulation (transcription): mRNA_TNF => Active_TNF
   catalyst: Active_Nuclear factor kappa-B
244. Regulation_of_AP-1_I_on_TNF_using_Transcription Regulation (transcription): mRNA_TNF => Active_TNF
   catalyst: Active_AP-1 JUN:FOS
245. Regulation_of_NFkB_on_CD83_using_Transcription Regulation (transcription): mRNA_CD83 => Active_CD83
   catalyst: Active_Nuclear factor kappa-B
246. Regulation_of_NFkB_on_IER3_using_Transcription Regulation (transcription): mRNA_IER3 => Active_IER3
   catalyst: Active_Nuclear factor kappa-B
247. Regulation_of_IRF3_on_IFIT1_using_Transcription Regulation (transcription): mRNA_IFIT1 => Active_IFIT1
   catalyst: Active_IRF3
248. Regulation_of_NFkB_on_IFIT1_using_Transcription Regulation (transcription): mRNA_IFIT1 => Active_IFIT1
   catalyst: Active_Nuclear factor kappa-B
249. Regulation_of_IRF3_on_ISG15_using_Transcription Regulation (transcription): mRNA_ISG15 => Active_ISG15
   catalyst: Active_IRF3
250. Regulation_of_NFkB_on_ISG15_using_Transcription Regulation (transcription): mRNA_ISG15 => Active_ISG15
   catalyst: Active_Nuclear factor kappa-B
251. Regulation_of_ISGF3_on_IRF7_using_Transcription Regulation (transcription): mRNA_IRF7 => NonActive_IRF7
   catalyst: Active_IFN-Stimulated gene factor 3
252. Regulation_of_IRF3_on_CCL5_using_Transcription Regulation (transcription): mRNA_CCL5 => Active_CCL5
   catalyst: Active_IRF3
253. Regulation_of_NFkB_on_IFNB1_using_Transcription Regulation (transcription): mRNA_IFNB1 => Active_IFNB1
   catalyst: Active_Nuclear factor kappa-B
254. Regulation_of_NFkB_on_TNFAIP3_using_Transcription Regulation (transcription): mRNA_TNFAIP3 => Active_TNFAIP3
   catalyst: Active_Nuclear factor kappa-B
255. Regulation_of_NFkB_on_CXCL10_using_Transcription Regulation (transcription): mRNA_CXCL10 => Active_CXCL10
   catalyst: Active_Nuclear factor kappa-B
256. Regulation_of_AP-1_I_on_PTGS2_using_Transcription Regulation (transcription): mRNA_PTGS2 => Active_PTGS2
   catalyst: Active_AP-1 JUN:FOS
257. Regulation_of_AP-1_I_on_ICAM1_using_Transcription Regulation (transcription): mRNA_ICAM1 => Active_ICAM1
   catalyst: Active_AP-1 JUN:FOS
258. Regulation_of_NFkB_on_CCL5_using_Transcription Regulation (transcription): mRNA_CCL5 => Active_CCL5
   catalyst: Active_Nuclear factor kappa-B
259. Regulation_of_NFkB_on_CSF3_using_Transcription Regulation (transcription): mRNA_CSF3 => Active_CSF3
   catalyst: Active_Nuclear factor kappa-B
260. Regulation_of_NFkB_on_PTGS2_using_Transcription Regulation (transcription): mRNA_PTGS2 => Active_PTGS2
   catalyst: Active_Nuclear factor kappa-B
261. Regulation_of_ISGF3_on_OAS2_using_Transcription Regulation (transcription): mRNA_OAS2 => Active_OAS2
   catalyst: Active_IFN-Stimulated gene factor 3
262. Regulation_of_ISGF3_on_OASL_using_Transcription Regulation (transcription): mRNA_OASL => Active_OASL
   catalyst: Active_IFN-Stimulated gene factor 3
263. Regulation_of_ISGF3_on_OAS3_using_Transcription Regulation (transcription): mRNA_OAS3 => Active_OAS3
   catalyst: Active_IFN-Stimulated gene factor 3
264. Regulation_of_ISGF3_on_OAS1_using_Transcription Regulation (transcription): mRNA_OAS1 => Active_OAS1
   catalyst: Active_IFN-Stimulated gene factor 3
265. Regulation_of_IRF3_on_IFNA4_using_Transcription Regulation (transcription): mRNA_IFNA4 => Active_IFNA4
   catalyst: Active_IRF3
266. Regulation_of_IRF3_on_IFNA6_using_Transcription Regulation (transcription): mRNA_IFNA6 => Active_IFNA6
   catalyst: Active_IRF3
267. Regulation_of_IRF3_on_IFNA2_using_Transcription Regulation (transcription): mRNA_IFNA2 => Active_IFNA2
   catalyst: Active_IRF3
268. Regulation_of_IRF3_on_IFNA14_using_Transcription Regulation (transcription): mRNA_IFNA14 => Active_IFNA14
   catalyst: Active_IRF3
269. Regulation_of_IRF3_on_IFNA5_using_Transcription Regulation (transcription): mRNA_IFNA5 => Active_IFNA5
   catalyst: Active_IRF3
270. Regulation_of_IRF3_on_IFNA1_using_Transcription Regulation (transcription): mRNA_IFNA1 => Active_IFNA1
   catalyst: Active_IRF3